iSynCJ816: Tetrahydrobiopterin
Organism: Synechocystis sp. PCC 6803
1 reaction and 1 gene.
The model file names no subsystems; reactions are grouped by the subsystem or pathway that their identifiers have in BiGG, VMH, KEGG or MetaCyc, so a group may be only a fragment of its pathway.

reaction | equation | compartment | EC | gene rule | PMID
6-pyruvoyltetrahydropterin synthase | 2-Amino-4-hydroxy-6-(erythro-1,2,3-trihydroxypropyl)dihydropteridine triphosphate -> 6-Pyruvoyl-5,6,7,8-tetrahydropterin + Inorganic triphosphate | cytosol | 4.2.3.12 | SGL_RS08710 | -